Reaction: tetradecanoyl-CoA (MNXM1104283) + Acetyldithio-CoA (MNXM162744) = 3-Oxopalmitoyldithio-CoA (MNXM166251) + CoA (MNXM727276)
Not balanced or not checked.
Compounds:
- tetradecanoyl-CoA (MNXM1104283; chebi:57385), C35H58N7O17P3S, charge -4, SMILES CCCCCCCCCCCCCC(=O)SCCNC(=O)CCNC(=O)[C@H](O)C(C)(C)COP(=O)([O-])OP(=O)([O-])OC[C@H]1O[C@@H](N2C=NC3=C2N=CN=C3N)[C@H](O)[C@@H]1OP(=O)([O-])[O-]
- Acetyldithio-CoA (MNXM162744; sabiorkM:20954), C23H38N7O16P3S2, charge 0, SMILES CC(=S)SCCN=C(O)CCN=C(O)[C@H](O)C(C)(C)COP(=O)(O)OP(=O)(O)OC[C@H]1O[C@@H](N2C=NC3=C(N)N=CN=C32)[C@H](O)[C@@H]1OP(=O)(O)O
- 3-Oxopalmitoyldithio-CoA (MNXM166251; sabiorkM:27763)
- CoA (MNXM727276; chebi:57287), C21H32N7O16P3S, charge -4, SMILES CC(C)(COP(=O)([O-])OP(=O)([O-])OC[C@H]1O[C@@H](N2C=NC3=C2N=CN=C3N)[C@H](O)[C@@H]1OP(=O)([O-])[O-])[C@@H](O)C(=O)NCCC(=O)NCCS

The same reaction in each source database:
- SABIO-RK: Myristoyl-CoA + Acetyldithio-CoA = Coenzyme A + 3-Oxopalmitoyldithio-CoA

Names: acetyl-CoA C-acyltransferase
EC numbers: 2.3.1.16 (acetyl-CoA C-acyltransferase)
Source identifiers: SABIO-RK 12464
MetaNetX MNXR131353
